SBML model, repository sys-bio/AMAS: 111_APOPTOSIS_source

Organism: Homo sapiens


Species
- BCL2/MCL1/BCL2L1_complex: symbol csa11; levels 0-1; hgnc BCL2; refseq NM_000657; GeneID 596; UniProt P10415 BCL2; Ensembl ENSG00000171791; refseq NM_000633; hgnc 990; GeneID 4170
- FAS/FASL_complex: symbol csa2; levels 0-1; hgnc FASLG; GeneID 356; refseq NM_000639; Ensembl ENSG00000117560; UniProt P48023 FASLG; hgnc 11936; hgnc 11920; UniProt P25445 FAS
- TNF/TNFRSF1A_complex: symbol csa1; levels 0-1; refseq NM_000594; hgnc TNF; UniProt P01375 TNF; hgnc 11892; GeneID 7124; Ensembl ENSG00000232810; GeneID 7132; refseq NM_001065
- BAD/BBC3/BCL2L11_complex: symbol csa3; levels 0-1; refseq NM_001204106; hgnc 994; hgnc BCL2L11; GeneID 10018; Ensembl ENSG00000153094; UniProt O43521 BCL2L11; UniProt Q9BXH1 BBC3; GeneID 27113
- TRADD/FADD_complex: symbol csa6; levels 0-1; GeneID 8717; Ensembl ENSG00000102871; refseq NM_001323552; UniProt Q15628 TRADD; hgnc 12030; hgnc TRADD; hgnc 3573; GeneID 8772
- Apoptosome_complex: symbol csa5; levels 0-1; hgnc 19986; UniProt P99999 CYCS; GeneID 54205; hgnc CYCS; Ensembl ENSG00000172115; refseq NM_018947; GeneID 317; hgnc 576
- AKT1: symbol sa29; levels 0-1; GeneID 207; EC 2.7.11.1; hgnc 391; hgnc AKT1; refseq NM_005163; UniProt P31749 AKT1; Ensembl ENSG00000142208
- Orf8a: symbol sa73; levels 0-1; fixed; UniProt Q7TFA0; GeneID 1489676
- APAF1: symbol sa27; levels 0-1; fixed; GeneID 317; hgnc 576; refseq NM_181861.1; hgnc APAF1; UniProt O14727 APAF1; Ensembl ENSG00000120868
- FADD: symbol sa10; levels 0-1; hgnc 3573; GeneID 8772; UniProt Q13158 FADD; Ensembl ENSG00000168040; refseq NM_003824; hgnc FADD
- FASLG: symbol sa2; levels 0-1; fixed; hgnc FASLG; GeneID 356; refseq NM_000639; Ensembl ENSG00000117560; UniProt P48023 FASLG; hgnc 11936
- E: symbol sa69; levels 0-1; fixed; UniProt P59637 E; GeneID 1489671; hgnc E
- BAD: symbol sa79; levels 0-1; refseq NM_032989; UniProt Q92934 BAD; GeneID 572; hgnc BAD; Ensembl ENSG00000002330; hgnc 936
- BAX: symbol sa31; levels 0-1; refseq NM_138763; hgnc 959; Ensembl ENSG00000087088; hgnc BAX; GeneID 581; UniProt Q07812 BAX
- TNF: symbol sa3; levels 0-1; fixed; refseq NM_000594; hgnc TNF; UniProt P01375 TNF; hgnc 11892; GeneID 7124; Ensembl ENSG00000232810
- M: symbol sa42; levels 0-1; fixed
- Orf3a: symbol sa48; levels 0-1; fixed; UniProt P59637 E; GeneID 1489671; hgnc E
- MAPK14: symbol sa50; levels 0-1; EC 2.7.11.24; Ensembl ENSG00000112062; hgnc 6876; UniProt Q16539 MAPK14; hgnc MAPK14; GeneID 1432; refseq NM_001315
- CYCS: symbol sa25; levels 0-1; hgnc 19986; UniProt P99999 CYCS; GeneID 54205; hgnc CYCS; Ensembl ENSG00000172115; refseq NM_018947
- Orf3b: symbol sa72; levels 0-1; fixed; UniProt P59633; GeneID 1489670
- CASP9_cell: symbol sa47; levels 0-1; fixed; hgnc CASP9; refseq NM_032996; GeneID 842; hgnc 1511; Ensembl ENSG00000132906; EC 3.4.22.62; UniProt P55211 CASP9
- CASP7: symbol sa40; levels 0-1; hgnc 1508; hgnc CASP7; GeneID 840; EC 3.4.22.60; refseq NM_033338; Ensembl ENSG00000165806; UniProt P55210 CASP7
- S: symbol sa76; levels 0-1; fixed; GeneID 1489668; UniProt P59594 S; hgnc S
- CASP9_cell_active: symbol sa19; levels 0-1
- TRADD: symbol sa44; levels 0-1; fixed; GeneID 8717; Ensembl ENSG00000102871; refseq NM_001323552; UniProt Q15628 TRADD; hgnc 12030; hgnc TRADD
- CASP3: symbol sa17; levels 0-1; refseq NM_004346; GeneID 836; EC 3.4.22.56; Ensembl ENSG00000164305; hgnc 1504; UniProt P42574 CASP3; hgnc CASP3
- CASP8: symbol sa14; levels 0-1; hgnc 1509; hgnc CASP8; UniProt Q14790 CASP8; GeneID 841; EC 3.4.22.61; refseq NM_001228; Ensembl ENSG00000064012
- Orf9b: symbol sa77; levels 0-1; fixed; GeneID 1489679; UniProt P59636
- N: symbol sa74; levels 0-1; fixed; hgnc N; UniProt P59595 N; GeneID 1489678
- Apoptosis_phenotype: symbol sa41; levels 0-1
- Orf7a: symbol sa43; levels 0-1; fixed; hgnc ORF7a; UniProt Q19QW4; GeneID 1489674
- Orf6: symbol sa75; levels 0-1; fixed; UniProt P59634; GeneID 1489673
- BID: symbol sa89; levels 0-1; hgnc BID; GeneID 637; refseq NM_197966; UniProt P55957 BID; Ensembl ENSG00000015475; hgnc 1050

Logical rules
- BCL2/MCL1/BCL2L1_complex: level 1 if sa43 = 0 and sa69 = 0 and sa79 = 0; otherwise 0
   inputs: Orf7a (inhibits), E (inhibits), BAD (inhibits)
   PMID 15694340, PMID 17428862
- FAS/FASL_complex: level 1 if sa2 = 1; otherwise 0
   inputs: FASLG (activates)
   PMID 31226023
- TNF/TNFRSF1A_complex: level 1 if sa3 = 1; otherwise 0
   inputs: TNF (activates)
   PMID 31226023
- BAD/BBC3/BCL2L11_complex: level 1 if csa11 = 0; otherwise 0
   inputs: BCL2/MCL1/BCL2L1_complex (inhibits)
   PMID 31226023
- TRADD/FADD_complex: level 1 if sa10 = 1 and sa44 = 1 and csa1 = 1; otherwise 0
   inputs: FADD (activates), TRADD (activates), TNF/TNFRSF1A_complex (activates)
- Apoptosome_complex: level 1 if sa25 = 1 and sa27 = 1 and sa47 = 1 and sa29 = 0; otherwise 0
   inputs: CYCS (activates), APAF1 (activates), CASP9_cell (activates), AKT1 (inhibits)
   PMID 31226023
- AKT1: level 1 if sa42 = 0; otherwise 0
   inputs: M (inhibits)
   PMID 31226023
- FADD: level 1 if csa2 = 1; otherwise 0
   inputs: FAS/FASL_complex (activates)
   PMID 31226023
- BAD: level 1 if sa29 = 0; otherwise 0
   inputs: AKT1 (inhibits)
   PMID 15694340
   Signor
- BAX: level 1 if (csa3 = 1 or sa89 = 1) and csa11 = 0; otherwise 0
   inputs: BAD/BBC3/BCL2L11_complex (activates), BCL2/MCL1/BCL2L1_complex (inhibits), BID (activates)
   PMID 31226023
- MAPK14: level 1 if sa48 = 1; otherwise 0
   inputs: Orf3a (activates)
   PMID 31226023
- CYCS: level 1 if sa50 = 1 or sa31 = 1; otherwise 0
   inputs: MAPK14 (activates), BAX (activates)
   PMID 31226023
- CASP7: level 1 if sa19 = 1 or sa14 = 1; otherwise 0
   inputs: CASP9_cell_active (activates), CASP8 (activates)
   PMID 31226023
- CASP9_cell_active: level 1 if csa5 = 1 and sa29 = 0; otherwise 0
   inputs: Apoptosome_complex (activates), AKT1 (inhibits)
   PMID 31226023
- CASP3: level 1 if sa14 = 1 or sa19 = 1; otherwise 0
   inputs: CASP8 (activates), CASP9_cell_active (activates)
   PMID 31226023
- CASP8: level 1 if sa10 = 1 or csa6 = 1 or sa48 = 1; otherwise 0
   inputs: FADD (activates), TRADD/FADD_complex (activates), Orf3a (activates)
   PMID 31226023, PMID 32555321
- Apoptosis_phenotype: level 1 if sa75 = 1 or sa76 = 1 or sa17 = 1 or sa73 = 1 or sa74 = 1 or sa72 = 1 or sa77 = 1 or sa40 = 1; otherwise 0
   inputs: Orf6 (activates), S (activates), CASP3 (activates), Orf8a (activates), N (activates), Orf3b (activates), Orf9b (activates), CASP7 (activates)
   PMID 31226023, PMID 31226023, PMID 31226023, PMID 31226023, PMID 31226023, PMID 31226023
- BID: level 1 if sa14 = 1; otherwise 0
   inputs: CASP8 (activates)
   PMID 31226023